Curated chemical-gene interactions, Comparative Toxicogenomics Database
Organism: organism not stated

The compound results in decreased activity of protein:
- ACHE (PMID 21251949)

Compound: propetamphos (MeSH C035967)
